Maneb (part 1 of 5)
Mus musculus, Comparative Toxicogenomics Database, MeSH D008344

Maneb results in decreased expression of protein:
- Cyp2d22, Slc18a2, Th (PMID 22334051)

Maneb results in increased expression of protein:
- Becn1, Mtor (PMID 22292029)

Maneb results in decreased activity of protein:
- Cat (PMID 26210702)
- Gpx1 (PMID 28322069)

Maneb results in decreased expression of mRNA:
- Gpx1, Sod2 (PMID 26210702)

Maneb results in increased secretion of protein:
- Alb (PMID 28322069)

Maneb results in increased expression of mRNA:
- Gpx4 (PMID 23764462)

Maneb results in increased activity of protein:
- Ldha (PMID 28322069)

Interactions in context:
- [Maneb co-treated with Paraquat] results in decreased expression of AAK1 mRNA (PMID 36117858)
- [Maneb co-treated with Paraquat] results in decreased expression of AASS mRNA (PMID 36117858)
- [Maneb co-treated with Paraquat] results in decreased expression of ABAT mRNA (PMID 36117858)
- [Maneb co-treated with Paraquat] results in decreased expression of ABCA2 mRNA (PMID 36117858)
- [Maneb co-treated with Paraquat] results in decreased expression of ABCA5 mRNA (PMID 36117858)
- [Maneb co-treated with Paraquat] results in decreased expression of ABCD2 mRNA (PMID 36117858)
- [Maneb co-treated with Paraquat] results in increased expression of ABHD8 mRNA (PMID 36117858)
- [Maneb co-treated with Paraquat] results in decreased expression of ABI2 mRNA (PMID 36117858)
- [Maneb co-treated with Paraquat] results in increased expression of ABI3BP mRNA (PMID 36117858)
- [Maneb co-treated with Paraquat] results in increased expression of ABLIM2 mRNA (PMID 36117858)
- [Maneb co-treated with Paraquat] results in decreased expression of ACADS mRNA (PMID 23963992)
- Melatonin inhibits the reaction [[Maneb co-treated with Paraquat] results in decreased expression of ACADS mRNA] (PMID 23963992)
- Silymarin inhibits the reaction [[Maneb co-treated with Paraquat] results in decreased expression of ACADS mRNA] (PMID 23963992)
- [Maneb co-treated with Paraquat] results in decreased expression of ACE mRNA (PMID 36117858)
- [LRRK2 protein mutant form co-treated with Maneb co-treated with Paraquat] results in decreased expression of ACHE mRNA (PMID 23017109)
- [Paraquat co-treated with Maneb] results in decreased expression of ACO2 mRNA (PMID 18386188)
- [Maneb co-treated with Paraquat] results in decreased expression of ACSL4 mRNA (PMID 36117858)
- [Maneb co-treated with Paraquat] results in increased expression of ACT1 protein (PMID 23562983)
- [Maneb co-treated with Paraquat] results in decreased expression of ACTL6B mRNA (PMID 36117858)
- [Maneb co-treated with Paraquat] results in decreased expression of ADAL mRNA (PMID 36117858)
- [Maneb co-treated with Paraquat] results in decreased expression of ADAM11 mRNA (PMID 36117858)
- [Paraquat co-treated with Maneb] affects the expression of ADAM22 mRNA (PMID 22563483)
- [Maneb co-treated with Paraquat] results in increased expression of ADAR mRNA (PMID 36117858)
- [Maneb co-treated with Paraquat] results in decreased expression of ADCY2 mRNA (PMID 36117858)
- [Maneb co-treated with Paraquat] results in decreased expression of ADGRB1 mRNA (PMID 23017109)
- [Maneb co-treated with Paraquat] results in increased expression of ADGRB2 mRNA (PMID 36117858)
- [Paraquat co-treated with Maneb] results in decreased expression of ADGRG1 mRNA (PMID 18386188)
- [Maneb co-treated with Paraquat] results in increased expression of ADGRL3 mRNA (PMID 36117858)
- [Maneb co-treated with Paraquat] results in decreased expression of ADM mRNA (PMID 36117858)
- [SNCA protein co-treated with Maneb co-treated with Paraquat] results in decreased expression of ADORA1 mRNA (PMID 23017109)
- [Maneb co-treated with Paraquat] results in decreased expression of ADORA2A mRNA (PMID 36117858)
- [Maneb co-treated with Paraquat] results in decreased expression of AFF3 mRNA (PMID 36117858)
- [Maneb co-treated with Paraquat] results in decreased expression of AFG3L2 mRNA (PMID 36117858)
- [Paraquat co-treated with Maneb] affects the expression of AGO3 mRNA (PMID 22563483)
- acetovanillone inhibits the reaction [[Maneb co-treated with Paraquat] results in increased expression of AIF1 protein] (PMID 28202386)
- Glyburide inhibits the reaction [[Paraquat co-treated with Maneb] results in increased expression of AIF1 protein] (PMID 32375810)
- [Maneb co-treated with Paraquat] results in increased expression of AIF1 protein (PMID 28202386)
- [Paraquat co-treated with Maneb] results in increased expression of AIF1 protein (PMID 32375810)
- [Maneb co-treated with Paraquat] results in decreased expression of AJAP1 mRNA (PMID 36117858)
- [Maneb co-treated with Paraquat] results in decreased expression of AK5 mRNA (PMID 36117858)
- [Paraquat co-treated with Maneb] results in decreased expression of AKR1B1 mRNA (PMID 18386188)
- [alachlor co-treated with Captan co-treated with Diazinon co-treated with Endosulfan co-treated with mancozeb co-treated with Maneb] affects the phosphorylation of AKT1 protein (PMID 19883720)
- [alachlor co-treated with Captan co-treated with Diazinon co-treated with Endosulfan co-treated with mancozeb co-treated with Maneb] results in decreased expression of AKT1 protein (PMID 19883720)
- [Maneb co-treated with Paraquat] results in decreased expression of AKT1 mRNA (PMID 23963992)
- Melatonin inhibits the reaction [[Maneb co-treated with Paraquat] results in decreased expression of AKT1 mRNA] (PMID 23963992)
- Silymarin inhibits the reaction [[Maneb co-treated with Paraquat] results in decreased expression of AKT1 mRNA] (PMID 23963992)
- [Paraquat co-treated with Maneb] affects the expression of ALAS2 mRNA (PMID 22563483)
- [Maneb co-treated with Paraquat] results in decreased expression of ALDH5A1 mRNA (PMID 23963992)
- Melatonin inhibits the reaction [[Maneb co-treated with Paraquat] results in decreased expression of ALDH5A1 mRNA] (PMID 23963992)
- Silymarin inhibits the reaction [[Maneb co-treated with Paraquat] results in decreased expression of ALDH5A1 mRNA] (PMID 23963992)
- [Paraquat co-treated with Maneb] results in decreased expression of ALDOC mRNA (PMID 18386188)
- [Maneb co-treated with Paraquat] results in decreased expression of ALS2 mRNA (PMID 36117858)
- [Maneb co-treated with Paraquat] results in decreased expression of AMIGO2 mRNA (PMID 36117858)
- [Paraquat co-treated with Maneb] affects the expression of AMN mRNA (PMID 22563483)
- [Maneb co-treated with Paraquat] results in decreased expression of AMPD3 mRNA (PMID 36117858)
- [Maneb co-treated with Paraquat] results in decreased expression of ANGEL1 mRNA (PMID 36117858)
- [Maneb co-treated with Paraquat] results in decreased expression of ANKRD13D mRNA (PMID 36117858)
- [Maneb co-treated with Paraquat] results in decreased expression of ANKRD26 mRNA (PMID 36117858)
- [Maneb co-treated with Paraquat] results in decreased expression of ANKS1B mRNA (PMID 36117858)
- [Maneb co-treated with Paraquat] results in decreased expression of ANO3 mRNA (PMID 36117858)
- [Paraquat co-treated with Maneb] results in decreased expression of AP3B2 mRNA (PMID 18386188)
- [Paraquat co-treated with Maneb] results in decreased expression of AP3D1 mRNA (PMID 18386188)
- [SNCA protein co-treated with Maneb co-treated with Paraquat] results in decreased expression of APBB1 mRNA (PMID 23017109)
- [Maneb co-treated with Paraquat] results in decreased expression of ARC mRNA (PMID 36117858)
- [Maneb co-treated with Paraquat] results in decreased expression of ARF3 mRNA (PMID 36117858)
- [Paraquat co-treated with Maneb] results in decreased expression of ARF3 mRNA (PMID 18386188)
- Glyburide inhibits the reaction [[Maneb co-treated with Paraquat] results in increased expression of ARG1 mRNA] (PMID 34052309)
- [Maneb co-treated with Paraquat] results in increased expression of ARG1 mRNA (PMID 34052309)
- [Paraquat co-treated with Maneb] results in increased expression of ARG1 mRNA (PMID 29568078, 32375810)
- [Maneb co-treated with Paraquat] results in decreased expression of ARHGAP26 mRNA (PMID 36117858)
- [Maneb co-treated with Paraquat] results in decreased expression of ARHGAP32 mRNA (PMID 36117858)
- [Maneb co-treated with Paraquat] results in decreased expression of ARHGAP44 mRNA (PMID 36117858)
- [Maneb co-treated with Paraquat] results in decreased expression of ARL5A mRNA (PMID 36117858)
- [Maneb co-treated with Paraquat] results in increased expression of ARNT2 mRNA (PMID 23017109)
- [Maneb co-treated with Paraquat] results in decreased expression of ARX mRNA (PMID 36117858)
- [Maneb co-treated with Paraquat] results in decreased expression of ASAH2 mRNA (PMID 36117858)
- [Maneb co-treated with Paraquat] results in increased expression of ASCC1 mRNA (PMID 36117858)
- [SNCA protein co-treated with Maneb co-treated with Paraquat] results in decreased expression of ASCL1 mRNA (PMID 23017109)
- [Maneb co-treated with Paraquat] results in increased expression of ASPN mRNA (PMID 36117858)
- [Maneb co-treated with Paraquat] results in decreased expression of ATAD2 mRNA (PMID 36117858)
- [Maneb co-treated with Paraquat] results in decreased expression of ATF3 mRNA (PMID 36117858)
- Maneb promotes the reaction [Paraquat results in increased expression of ATG12 protein] (PMID 22292029)
- [Maneb co-treated with Paraquat] results in decreased expression of ATG16L2 mRNA (PMID 36117858)
- [Maneb co-treated with Paraquat] results in decreased expression of ATP5F1A protein (PMID 23562983)
- Minocycline inhibits the reaction [[Maneb co-treated with Paraquat] results in decreased expression of ATP5F1A protein] (PMID 23562983)
- tetrakis(N-methyl-4-pyridiniumyl)porphine manganese(III) complex inhibits the reaction [[Maneb co-treated with Paraquat] results in decreased expression of ATP5F1A protein] (PMID 23562983)
- [Paraquat co-treated with Maneb] results in decreased expression of ATP5MC1 mRNA (PMID 18386188)
- [Paraquat co-treated with Maneb] results in decreased expression of ATP6V0B mRNA (PMID 18386188)
- [Paraquat co-treated with Maneb] results in decreased expression of ATP6V0C mRNA (PMID 18386188)
- [Maneb co-treated with Paraquat] results in decreased expression of ATP6V1C1 mRNA (PMID 23963992)
- Melatonin inhibits the reaction [[Maneb co-treated with Paraquat] results in decreased expression of ATP6V1C1 mRNA] (PMID 23963992)
- Silymarin inhibits the reaction [[Maneb co-treated with Paraquat] results in decreased expression of ATP6V1C1 mRNA] (PMID 23963992)
- [Paraquat co-treated with Maneb] affects the expression of ATP8A2 mRNA (PMID 22563483)
- [Maneb co-treated with Paraquat] results in increased expression of ATXN1 mRNA (PMID 36117858)
- [Maneb co-treated with Paraquat] results in decreased expression of AVEN mRNA (PMID 36117858)
- [Maneb co-treated with Paraquat] results in decreased expression of B3GALT1 mRNA (PMID 36117858)
- [Maneb co-treated with Paraquat] results in decreased expression of B3GALT2 mRNA (PMID 36117858)
- [Maneb co-treated with Paraquat] results in decreased expression of B3GAT2 mRNA (PMID 36117858)
- [Maneb co-treated with Paraquat] results in decreased expression of B4GALT5 mRNA (PMID 36117858)
- [Maneb co-treated with Paraquat] results in decreased expression of BAHCC1 mRNA (PMID 36117858)
- [Maneb co-treated with Paraquat] results in increased expression of BAK1 mRNA (PMID 23963992)
- Melatonin inhibits the reaction [[Maneb co-treated with Paraquat] results in increased expression of BAK1 mRNA] (PMID 23963992)
- Silymarin inhibits the reaction [[Maneb co-treated with Paraquat] results in increased expression of BAK1 mRNA] (PMID 23963992)
- [Maneb co-treated with Paraquat] results in increased expression of BAX mRNA (PMID 23963992)
- Melatonin inhibits the reaction [[Maneb co-treated with Paraquat] results in increased expression of BAX mRNA] (PMID 23963992)
- Melatonin inhibits the reaction [[Paraquat co-treated with Maneb] results in increased expression of BAX protein] (PMID 20964710)
- [Paraquat co-treated with Maneb] results in increased expression of BAX protein (PMID 20964710)
- Silymarin inhibits the reaction [[Maneb co-treated with Paraquat] results in increased expression of BAX mRNA] (PMID 23963992)
- Silymarin inhibits the reaction [[Paraquat co-treated with Maneb] results in increased expression of BAX protein] (PMID 20964710)
- [Maneb co-treated with Paraquat] results in increased expression of BCAS3 mRNA (PMID 36117858)
- [Maneb co-treated with Paraquat] results in decreased expression of BCAT1 mRNA (PMID 36117858)
- [Maneb co-treated with Paraquat] results in decreased expression of BCKDHB mRNA (PMID 36117858)
- [Maneb co-treated with Paraquat] results in decreased expression of BCL11A mRNA (PMID 36117858)
- [Maneb co-treated with Paraquat] results in decreased expression of BCL2 mRNA (PMID 23963992, 36117858)
- Melatonin inhibits the reaction [[Maneb co-treated with Paraquat] results in decreased expression of BCL2 mRNA] (PMID 23963992)
- Silymarin inhibits the reaction [[Maneb co-treated with Paraquat] results in decreased expression of BCL2 mRNA] (PMID 23963992)
- [Maneb co-treated with Paraquat] results in decreased expression of BDNF mRNA (PMID 23017109, 36117858)
- [Paraquat co-treated with Maneb] results in increased expression of BECN1 protein (PMID 26884967)
- [Maneb co-treated with Paraquat] results in decreased expression of BEND7 mRNA (PMID 36117858)
- [Maneb co-treated with Paraquat] results in decreased expression of BEX1 mRNA (PMID 36117858)
- [Maneb co-treated with Paraquat] results in decreased expression of BICD1 mRNA (PMID 36117858)
- [Paraquat co-treated with Maneb] affects the expression of BICD1 mRNA (PMID 22563483)
- [Maneb co-treated with Paraquat] results in decreased expression of BICRAL mRNA (PMID 36117858)
- [SNCA protein co-treated with Maneb co-treated with Paraquat] results in decreased expression of BMP2 mRNA (PMID 23017109)
- [LRRK2 protein mutant form co-treated with Maneb co-treated with Paraquat] results in decreased expression of BMP4 mRNA (PMID 23017109)
- [SNCA protein co-treated with Maneb co-treated with Paraquat] results in decreased expression of BMP4 mRNA (PMID 23017109)
- [Maneb co-treated with Paraquat] results in decreased expression of BRAF mRNA (PMID 36117858)
- [Paraquat co-treated with Maneb] results in increased expression of BRF1 mRNA (PMID 18386188)
- [Maneb co-treated with Paraquat] results in decreased expression of BRSK2 mRNA (PMID 36117858)
- [Maneb co-treated with Paraquat] results in decreased expression of BTBD3 mRNA (PMID 36117858)
- [Maneb co-treated with Paraquat] results in increased expression of BTBD3 mRNA (PMID 36117858)
- [Maneb co-treated with Paraquat] results in decreased expression of C1QTNF4 mRNA (PMID 36117858)
- [Maneb co-treated with Paraquat] results in decreased expression of C2CD5 mRNA (PMID 36117858)
- [Maneb co-treated with Paraquat] results in decreased expression of CACNA1C mRNA (PMID 36117858)
- [Paraquat co-treated with Maneb] affects the expression of CACNA1E mRNA (PMID 22563483)
- [Maneb co-treated with Paraquat] results in decreased expression of CACNB2 mRNA (PMID 36117858)
- [Maneb co-treated with Paraquat] results in decreased expression of CACNG4 mRNA (PMID 36117858)
- [Paraquat co-treated with Maneb] results in increased expression of CACYBP mRNA (PMID 18386188)
- [Maneb co-treated with Paraquat] results in decreased expression of CADPS2 mRNA (PMID 36117858)
- [Maneb co-treated with Paraquat] results in decreased expression of CALB2 mRNA (PMID 36117858)
- [Maneb co-treated with Paraquat] results in increased expression of CALM1 mRNA (PMID 23963992)
- Melatonin inhibits the reaction [[Maneb co-treated with Paraquat] results in increased expression of CALM1 mRNA] (PMID 23963992)
- Silymarin inhibits the reaction [[Maneb co-treated with Paraquat] results in increased expression of CALM1 mRNA] (PMID 23963992)
- [Paraquat co-treated with Maneb] results in increased expression of CALM2 mRNA (PMID 18386188)
- [Maneb co-treated with Paraquat] results in decreased expression of CALN1 mRNA (PMID 36117858)
- [Maneb co-treated with Paraquat] results in decreased expression of CAMK4 mRNA (PMID 36117858)
- [Maneb co-treated with Paraquat] results in increased expression of CAMK4 mRNA (PMID 36117858)
- [Paraquat co-treated with Maneb] affects the expression of CAMP mRNA (PMID 22563483)
- [Paraquat co-treated with Maneb] affects the expression of CAPN11 mRNA (PMID 22563483)
- [Maneb co-treated with Paraquat] results in increased expression of CAPN15 mRNA (PMID 36117858)
- [Maneb co-treated with Paraquat] results in decreased expression of CAR14 mRNA (PMID 36117858)
- [Maneb co-treated with Paraquat] results in decreased expression of CAR7 mRNA (PMID 36117858)
- [Maneb co-treated with Paraquat] results in decreased expression of CARMIL3 mRNA (PMID 36117858)
- Glyburide inhibits the reaction [[Maneb co-treated with Paraquat] results in increased cleavage of CASP1 protein] (PMID 34052309)
- Glyburide inhibits the reaction [[Paraquat co-treated with Maneb] results in increased cleavage of CASP1 protein] (PMID 32375810)
- ITGAM protein affects the reaction [[Paraquat co-treated with Maneb] results in increased cleavage of CASP1 protein] (PMID 32375810)
- [Maneb co-treated with Paraquat] results in increased cleavage of CASP1 protein (PMID 34052309)
- [Maneb co-treated with Paraquat] results in increased expression of CASP1 mRNA (PMID 23963992)
- Melatonin inhibits the reaction [[Maneb co-treated with Paraquat] results in increased expression of CASP1 mRNA] (PMID 23963992)
- [Paraquat co-treated with Maneb] results in increased cleavage of CASP1 protein (PMID 32375810)
- Silymarin inhibits the reaction [[Maneb co-treated with Paraquat] results in increased expression of CASP1 mRNA] (PMID 23963992)
- [Maneb co-treated with Paraquat] results in increased expression of CASP9 mRNA (PMID 23963992)
- Melatonin inhibits the reaction [[Maneb co-treated with Paraquat] results in increased expression of CASP9 mRNA] (PMID 23963992)
- Melatonin inhibits the reaction [[Paraquat co-treated with Maneb] results in increased expression of CASP9 protein] (PMID 20964710)
- [Paraquat co-treated with Maneb] results in increased expression of CASP9 protein (PMID 20964710)
- Silymarin inhibits the reaction [[Maneb co-treated with Paraquat] results in increased expression of CASP9 mRNA] (PMID 23963992)
- Silymarin inhibits the reaction [[Paraquat co-treated with Maneb] results in increased expression of CASP9 protein] (PMID 20964710)
- [Maneb co-treated with Paraquat] results in increased expression of CASQ2 mRNA (PMID 36117858)
- [Maneb co-treated with Paraquat] results in decreased expression of CCDC148 mRNA (PMID 36117858)
- [Maneb co-treated with Paraquat] results in decreased expression of CCDC6 mRNA (PMID 36117858)
- [Paraquat co-treated with Maneb] affects the expression of CCDC88A mRNA (PMID 22563483)
- [Maneb co-treated with Paraquat] results in decreased expression of CCDC88C mRNA (PMID 36117858)
- [Maneb co-treated with Paraquat] results in decreased expression of CCDC92 mRNA (PMID 36117858)
- [Maneb co-treated with Paraquat] results in decreased expression of CCK mRNA (PMID 36117858)
- [Paraquat co-treated with Maneb] affects the expression of CCL19 mRNA (PMID 22563483)
- [Paraquat co-treated with Maneb] affects the expression of CCL21 mRNA (PMID 22563483)
- [Paraquat co-treated with Maneb] affects the expression of CCL21A mRNA (PMID 22563483)
- [Paraquat co-treated with Maneb] affects the expression of CCL21D mRNA (PMID 22563483)
- [alachlor co-treated with Captan co-treated with Diazinon co-treated with Endosulfan co-treated with mancozeb co-treated with Maneb] results in increased expression of CCND1 protein (PMID 19883720)
- [Maneb co-treated with Paraquat] results in decreased expression of CCP110 mRNA (PMID 36117858)
- [Maneb co-treated with Paraquat] results in increased expression of CD24A mRNA (PMID 36117858)
- [Paraquat co-treated with Maneb] results in increased expression of CD68 mRNA (PMID 32169474)
- Poloxamer inhibits the reaction [[Paraquat co-treated with Maneb] results in increased expression of CD68 mRNA] (PMID 32169474)
- [Maneb co-treated with Paraquat] results in increased expression of CDCA7 mRNA (PMID 36117858)
- [Maneb co-treated with Paraquat] results in decreased expression of CDH7 mRNA (PMID 36117858)
- [Paraquat co-treated with Maneb] affects the expression of CDHR4 mRNA (PMID 22563483)
- [Paraquat co-treated with Maneb] results in decreased expression of CDIPT mRNA (PMID 18386188)
- [Maneb co-treated with Paraquat] results in decreased expression of CDK2 mRNA (PMID 23963992)
- Melatonin inhibits the reaction [[Maneb co-treated with Paraquat] results in decreased expression of CDK2 mRNA] (PMID 23963992)
- Silymarin inhibits the reaction [[Maneb co-treated with Paraquat] results in decreased expression of CDK2 mRNA] (PMID 23963992)
- [LRRK2 protein mutant form co-treated with Maneb co-treated with Paraquat] results in decreased expression of CDK5R1 mRNA (PMID 23017109)
- [LRRK2 protein mutant form co-treated with Maneb co-treated with Paraquat] results in decreased expression of CDK5RAP1 mRNA (PMID 23017109)
- LRRK2 protein mutant form inhibits the reaction [[Maneb co-treated with Paraquat] results in increased expression of CDK5RAP2 mRNA] (PMID 23017109)
- [Maneb co-treated with Paraquat] results in increased expression of CDK5RAP2 mRNA (PMID 23017109)
- SNCA protein inhibits the reaction [[Maneb co-treated with Paraquat] results in increased expression of CDK5RAP2 mRNA] (PMID 23017109)
- [Maneb co-treated with Paraquat] results in increased expression of CDKN1A mRNA (PMID 23963992)
- Silymarin inhibits the reaction [[Maneb co-treated with Paraquat] results in increased expression of CDKN1A mRNA] (PMID 23963992)
- [Maneb co-treated with Paraquat] results in decreased expression of CDO1 mRNA (PMID 36117858)
- [Maneb co-treated with Paraquat] results in increased expression of CDS1 mRNA (PMID 36117858)
- [Paraquat co-treated with Maneb] affects the expression of CEBPD mRNA (PMID 22563483)
- [Maneb co-treated with Paraquat] results in decreased expression of CELF3 mRNA (PMID 36117858)
- [Maneb co-treated with Paraquat] results in decreased expression of CEND1 mRNA (PMID 36117858)
- [Maneb co-treated with Paraquat] results in decreased expression of CENPC1 mRNA (PMID 36117858)
- [Paraquat co-treated with Maneb] affects the expression of CEP290 mRNA (PMID 22563483)
- [Maneb co-treated with Paraquat] results in decreased expression of CEP295 mRNA (PMID 36117858)
- [Maneb co-treated with Paraquat] results in decreased expression of CERCAM mRNA (PMID 36117858)
- [Maneb co-treated with Paraquat] results in decreased expression of CHAF1A mRNA (PMID 36117858)
- [Maneb co-treated with Paraquat] results in decreased expression of CHGA mRNA (PMID 36117858)
- [Paraquat co-treated with Maneb] results in increased expression of CHIL3 mRNA (PMID 29568078, 32375810)
- [Maneb co-treated with Paraquat] results in decreased expression of CHPF2 mRNA (PMID 36117858)
- [Maneb co-treated with Paraquat] results in decreased expression of CHRDL1 mRNA (PMID 36117858)
- [LRRK2 protein mutant form co-treated with Maneb co-treated with Paraquat] results in decreased expression of CHRM2 mRNA (PMID 23017109)
- [Paraquat co-treated with Maneb] results in increased phosphorylation of CHUK protein (PMID 29568078)
- Taurine inhibits the reaction [[Paraquat co-treated with Maneb] results in increased phosphorylation of CHUK protein] (PMID 29568078)
- [Maneb co-treated with Paraquat] results in decreased expression of CIART mRNA (PMID 36117858)
- [Paraquat co-treated with Maneb] results in decreased expression of CIRBP mRNA (PMID 18386188)
- [Maneb co-treated with Paraquat] results in decreased expression of CKMT1 mRNA (PMID 36117858)
- [Maneb co-treated with Paraquat] results in increased expression of CKS1B mRNA (PMID 36117858)
- [Maneb co-treated with Paraquat] results in decreased expression of CLCA1 mRNA (PMID 23963992)
- Silymarin inhibits the reaction [[Maneb co-treated with Paraquat] results in decreased expression of CLCA1 mRNA] (PMID 23963992)
- [Maneb co-treated with Paraquat] results in decreased expression of CLCN5 mRNA (PMID 36117858)
- [Maneb co-treated with Paraquat] results in increased expression of CLCN7 mRNA (PMID 36117858)
- [Maneb co-treated with Paraquat] results in decreased expression of CLDN12 mRNA (PMID 36117858)
- [Maneb co-treated with Paraquat] results in increased expression of CLEC16A mRNA (PMID 36117858)
- [Maneb co-treated with Paraquat] results in decreased expression of CLIP2 mRNA (PMID 36117858)
- [Maneb co-treated with Paraquat] results in decreased expression of CLIP4 mRNA (PMID 36117858)
- [Maneb co-treated with Paraquat] results in decreased expression of CLMP mRNA (PMID 36117858)
- [Paraquat co-treated with Maneb] results in decreased expression of CLU mRNA (PMID 18386188)
- [Maneb co-treated with Paraquat] results in decreased expression of CMBL mRNA (PMID 36117858)
- [Maneb co-treated with Paraquat] results in increased expression of CNIH2 mRNA (PMID 36117858)
- [Maneb co-treated with Paraquat] results in decreased expression of CNIH3 mRNA (PMID 36117858)
- [Maneb co-treated with Paraquat] results in decreased expression of CNTROB mRNA (PMID 36117858)
- [Maneb co-treated with Paraquat] results in decreased expression of COL14A1 mRNA (PMID 36117858)
- [Maneb co-treated with Paraquat] results in decreased expression of COL1A1 mRNA (PMID 36117858)
- [Paraquat co-treated with Maneb] results in decreased expression of COPE mRNA (PMID 18386188)
- Levodopa inhibits the reaction [[Maneb co-treated with Paraquat] results in decreased expression of COX5A protein] (PMID 23562983)
- [Maneb co-treated with Paraquat] results in decreased expression of COX5A protein (PMID 23562983)
- Minocycline inhibits the reaction [[Maneb co-treated with Paraquat] results in decreased expression of COX5A protein] (PMID 23562983)
- tetrakis(N-methyl-4-pyridiniumyl)porphine manganese(III) complex inhibits the reaction [[Maneb co-treated with Paraquat] results in decreased expression of COX5A protein] (PMID 23562983)
- [Paraquat co-treated with Maneb] results in decreased expression of COX6A1 mRNA (PMID 18386188)
- [Maneb co-treated with Paraquat] results in decreased expression of COX6B1 mRNA (PMID 23963992)
- Melatonin inhibits the reaction [[Maneb co-treated with Paraquat] results in decreased expression of COX6B1 mRNA] (PMID 23963992)
- Silymarin inhibits the reaction [[Maneb co-treated with Paraquat] results in decreased expression of COX6B1 mRNA] (PMID 23963992)
- [Maneb co-treated with Paraquat] results in decreased expression of COX7A1 mRNA (PMID 36117858)
- [Paraquat co-treated with Maneb] results in decreased expression of COX7A2 mRNA (PMID 18386188)
- [Paraquat co-treated with Maneb] results in decreased expression of COX7A2L mRNA (PMID 18386188)
- [Paraquat co-treated with Maneb] results in decreased expression of CPLX1 mRNA (PMID 17532186)
- [Paraquat co-treated with Maneb] results in decreased expression of CPLX1 protein (PMID 17532186)
- [Maneb co-treated with Paraquat] results in decreased expression of CPNE4 mRNA (PMID 36117858)
- [Maneb co-treated with Paraquat] results in decreased expression of CPNE5 mRNA (PMID 36117858)
- [Maneb co-treated with Paraquat] results in decreased expression of CPNE6 mRNA (PMID 36117858)
- [Maneb co-treated with Paraquat] results in decreased expression of CPNE7 mRNA (PMID 36117858)
- [Maneb co-treated with Paraquat] results in decreased expression of CREB1 mRNA (PMID 23963992)
- Melatonin inhibits the reaction [[Maneb co-treated with Paraquat] results in decreased expression of CREB1 mRNA] (PMID 23963992)
- Silymarin inhibits the reaction [[Maneb co-treated with Paraquat] results in decreased expression of CREB1 mRNA] (PMID 23963992)
- [Paraquat co-treated with Maneb] results in decreased expression of CRIP2 mRNA (PMID 18386188)
- [Maneb co-treated with Paraquat] results in decreased expression of CRLF1 mRNA (PMID 36117858)
- [Maneb co-treated with Paraquat] results in decreased expression of CRLF2 mRNA (PMID 36117858)
- [Paraquat co-treated with Maneb] affects the expression of CRLF2 mRNA (PMID 22563483)
